WIF1 and DKK3 in prostate cancer: from molecular pathways to therapeutic targets: a narrative review
WIF1 and DKK3 in prostate cancer: from molecular pathways to therapeutic targets: a narrative review. Zhiliang Xia, et al. Transl Androl Urol. 2024 Nov 28;13(11). PMC11650354, F7

DKK3’s inhibition of the MAPK/ERK signaling pathway

Candidate Homo sapiens genes, from OCR of the figure and alias matching: DKK3, ZHX2, ARAF, BRAF, RAF1, MAP2K7, MAP2K1, MAP2K2, EPHB2, MAPK1, MAPK3, MMP1, MMP2, MMP3, MMP7, MMP8, MMP9, MMP10, MMP11, MMP12, MMP13, MMP14, MMP15, MMP16, MMP17, MMP19, MMP20, MMP21, MMP23B, MMP24, MMP25, MMP26, MMP27, MMP28, SNAI1
